MPL (myeloproliferative leukemia virus oncogene)
Signalling relations curated in SPIKE. Organism: Homo sapiens.

- Upstream: ZBTB16 regulates (effect not stated) MPL by transcription regulation [Labbaye 2002, PMID 12242665]
- Interacts with: ATXN2L (IP) [PMID 16713569]